Organism: Bos taurus
Type: enzyme
General function: Involved in nucleic acid binding

## Associated metabolites
trans-Aconitic acid; Zinc

Protein: PRDM9 protein (gene PRDM9, UniProt A6QNW2, BMDBP01712)